EC 1.5.3.13, N1-acetylpolyamine oxidase (SABIO-RK enzyme)
Other names: N1-acetylpolyamine:oxygen oxidoreductase (3-acetamidopropanal-forming); hPAO-1; PAO (ambiguous); mPAO; hPAO; polyamine oxidase (ambiguous)
Class: Oxidoreductases > Acting on the CH-NH group of donors > With oxygen as acceptor

Reactions measured:
- H2O + O2 + N1-Acetylspermine <-> H2O2 + 3-Aminopropanal + N1-Acetylspermidine
- H2O + O2 + N1-Acetylspermidine <-> H2O2 + Putrescine + 3-Acetamidopropanal
- H2O + O2 + N1-Acetylspermine <-> H2O2 + Spermidine + 3-Acetamidopropanal
- H2O + O2 + Spermine <-> H2O2 + 3-Aminopropanal + Spermidine
- H2O + O2 + N1,N12-Diethylspermine <-> Unknown + H2O2
- H2O + O2 + N1,N11-Diethylnorspermine <-> Unknown + H2O2